Type: peptide

Targets:
SST2 receptor [Sstr2] (agonist, full agonist; pIC50 8.2; mouse; PMID 8100350)
SST2 receptor [SSTR2] (agonist, full agonist; pKi 7.7-7.9; human; PMID 9650799, 10598788, 9652348)
SST3 receptor [SSTR3] (agonist, full agonist; pKi 7.2-7.8; human; PMID 9650799, 10598788)
SST5 receptor [Sstr5] (agonist, full agonist; pKi 7.1-8.0; mouse; PMID 10818261)
SST5 receptor [SSTR5] (agonist, full agonist; pKi 5.6-7.4; human; PMID 10598788)

Ligand: BIM 23030